Glucagon-type ligand receptors

Organism: Homo sapiens
Source: Reactome R-HSA-420092

The glucagon hormone family regulates the activity of GPCRs from the secretin receptor subfamily in Class II/B (Mayo KE et al, 2003).
PMID: 16174875, 12615957, 12529935

Parent pathway: Class B/2 (Secretin family receptors)

Steps (the source gives no order):

(1) Glucagon binds to Glucagon receptor
Equation: GCGR [plasma membrane] + GCG(53-81) [extracellular region] => Glucagon:GCGR [plasma membrane]
Catalyst: GCGR [plasma membrane], glucagon receptor activity
Glucagon (Thomsen J et al, 1972) is an important peptide hormone produced by the pancreas. It is released when the glucose level in the blood is low (hypoglycemia), causing the liver to convert stored glycogen into glucose and release it into the bloodstream. The action of glucagon is thus opposite to that of insulin. Glucagon, together with glucagon-like peptide 1 (GLP-1) and glucagon-like peptide 2 (GLP-2), are peptide hormones encoded by a single common prohormone precursor, proglucagon.The glucagon receptor (Lok S et al. 1994) plays a central role in regulating the level of blood glucose by controlling the rate of hepatic glucose production and insulin secretion. The activity of this receptor is mediated by coupling to Gs and q, which stimulate adenylyl cyclase and a phosphatidylinositol-calcium second messenger system respectively.
Where:
  Glucagon:GCGR = complex of GCGR, GCG(53-81)
PMID: 8144028, 15464082, 11946536, 2826231
Leads on, in another pathway, to: ADORA2B:Ade-Rib binds heterometric G-protein Gs (in ADORA2B mediated anti-inflammatory cytokines production); Glucagon:GCGR mediates GTP-GDP exchange (in Glucagon signaling in metabolic regulation); Liganded Gq-activating GPCRs bind inactive heterotrimeric Gq (in G alpha (q) signalling events); Liganded Gs-activating GPCRs bind inactive heterotrimeric Gs (in G alpha (s) signalling events)

(2) Secretin receptor binds secretin
Equation: SCTR [plasma membrane] + SCT [extracellular region] => SCTR:SCT [plasma membrane]
Secretin (SCT) (Whitmore TE et al, 2000) is a peptide hormone belonging to the glucagon peptide hormone family and is produced in the duodenum. Its primary effect is to regulate the pH of the duodenal contents via the control of gastric acid secretion and buffering with bicarbonate. These effects are mediated by the SCT receptor (Patel DR et al, 1995). The receptor activity is mediated by coupling to G protein alpha s subunits, which stimulate adenylyl cyclase which increases intracellular cAMP levels (Patel DR et al, 1995).
Where:
  SCTR:SCT = complex of SCTR, SCT
PMID: 11060443, 7700244
Leads on, in another pathway, to: ADORA2B:Ade-Rib binds heterometric G-protein Gs (in ADORA2B mediated anti-inflammatory cytokines production); Liganded Gs-activating GPCRs bind inactive heterotrimeric Gs (in G alpha (s) signalling events)

(3) VIP receptors bind VIP
Equation: VIP(125-152) [extracellular region] + VIPR1,VIPR2 [plasma membrane] => VIP receptor:VIP [plasma membrane]
Vasoactive intestinal peptide (VIP) (Tsukada T et al, 1985) belongs to the glucagon hormone family and is expressed in many parts of the human body. VIP causes vasodilation, lowers arterial blood pressure, stimulates myocardial muscle contraction and increases glycogenolysis. It also relaxes the smooth muscle of trachea, stomach and gall bladder. The effects of VIP are mediated by the VIP receptors of which there are two, 1 and 2 (Sreedharan SP et al, 1993 and Svodoba M et al, 1994 respectively). The actions of the receptor are mediated by coupling with the G protein alpha s subunit, which stimulates adenylyl cyclase which increases intracellular cAMP levels (Sreedharan SP et al, 1993).
Where:
  VIPR1,VIPR2 = any of VIPR1, VIPR2
  VIP receptor:VIP = complex of VIP(125-152), VIPR1,VIPR2
PMID: 8390245, 3899557, 7811244
Leads on, in another pathway, to: ADORA2B:Ade-Rib binds heterometric G-protein Gs (in ADORA2B mediated anti-inflammatory cytokines production); Liganded Gs-activating GPCRs bind inactive heterotrimeric Gs (in G alpha (s) signalling events)

(4) Glucagon-like receptor 2 binds GLP2
Equation: GCG(146-178) [extracellular region] + GLP2R [plasma membrane] => GLPR2:GLP2 [plasma membrane]
Glucagon-like peptide 2 (GLP-2) (Drucker DJ 1999) is a 33-aa proglucagon-derived peptide produced by intestinal enteroendocrine cells. GLP-2 stimulates intestinal growth. The effects of GLP-2 are mediated by the GLP2 receptor (Munroe DG et al, 1999), which can couple with G protein alpha s subunit that activates adenylyl cyclase (Koehler JA et al, 2005).
Where:
  GLPR2:GLP2 = complex of GCG(146-178), GLP2R
PMID: 10322410, 9990065, 15471943
Leads on, in another pathway, to: ADORA2B:Ade-Rib binds heterometric G-protein Gs (in ADORA2B mediated anti-inflammatory cytokines production); Liganded Gs-activating GPCRs bind inactive heterotrimeric Gs (in G alpha (s) signalling events)

(5) The PACAP receptor binds PACAP
Equation: ADCYAP1R1 [plasma membrane] + PACAP peptides [extracellular region] => ADCYAP1R1:ADCYAP1 peptides [plasma membrane]
The pituitary adenylate cyclase-activating peptide (PACAP) (Ohkubo S et al, 1992) is a peptide hormone similar to vasoactive intestinal peptide (VIP). PACAP functions as a hypophysiotropic hormone, neurotransmitter and neuromodulator. Three active peptides are cleaved from the precursor protein; PACAP-related peptide, PACAP-27 and PACAP-38. The effects of the PACAP peptides are mediated by the PACAP receptor (Ogi K et al, 1993). This receptor is predominantly expressed in the CNS. The activity of the receptor is mediated by coupling with the G protein alpha s subunit, which stimulates adenylyl cyclase which increases intracellular cAMP levels (Ogi K et al, 1993).
Where:
  PACAP peptides = any of ADCYAP1(82-129), ADCYAP1(132-158), ADCYAP1(132-169)
  ADCYAP1R1:ADCYAP1 peptides = complex of ADCYAP1R1, PACAP peptides
PMID: 1739432, 7902709
Leads on, in another pathway, to: ADORA2B:Ade-Rib binds heterometric G-protein Gs (in ADORA2B mediated anti-inflammatory cytokines production); Liganded Gs-activating GPCRs bind inactive heterotrimeric Gs (in G alpha (s) signalling events)

(6) GIP receptor binds gastric inhibitory peptide
Equation: GIP(52-93) [extracellular region] + GIPR [plasma membrane] => GIPR:GIP(52-93) [plasma membrane]
Gastric inhibitory polypeptide (GIP, glucose-dependent insulinotropic peptide) (Moody AJ et al, 1984) is a member of the secretin family of hormones. It is synthesized and secreted from endocrine cells in the small intestine. GIP induces insulin secretion, which is primarily stimulated by hyperosmolarity of glucose in the duodenum. Gastric inhibitory polypeptide receptors are found on beta-cells in the pancreas (Volz A et al, 1995). Their effects are mediated by coupling to the G protein alpha s subunit, which stimulates adenylyl cyclase which can increase intracellular cAMP levels (Bollag RJ et al, 2000).
Where:
  GIPR:GIP(52-93) = complex of GIP(52-93), GIPR
PMID: 10698200, 7589426, 6745415
Leads on, in another pathway, to: ADORA2B:Ade-Rib binds heterometric G-protein Gs (in ADORA2B mediated anti-inflammatory cytokines production); Liganded Gs-activating GPCRs bind inactive heterotrimeric Gs (in G alpha (s) signalling events)

(7) GLP1R binds GLP1
Equation: mature GLP1 [extracellular region] + GLP1R:Heterotrimeric G(s):GDP [plasma membrane] => GLP1:GLP1R:Heterotrimeric G(s):GDP [plasma membrane]
Catalyst: mature GLP1 [extracellular region], receptor ligand activity
Glucagon-like Peptide-1 is synthesized in intestinal L-cells in response to the presence of glucose and fatty acids absorbed from the intestine. Most GLP-1 is the GLP-1 (7-36) amidated form; some GLP-1 is the GLP-1 (7-37) form. GLP-1 circulates to the pancreas where it binds the Glucagon-like Peptide-1 Receptor (GLP-1R), a G-protein coupled receptor located on the plasma membrane of beta cells. GLP-1R is a seven-pass transmembrane protein and a member of the B family of GPCRs, which have N-terminal extracellular domains of 100-150 amino acids. GLP-1 interacts with the extracellular N-terminal region of GLP-1R.
Where:
  mature GLP1 = any of ArgN-GCG(98-127), GCG(98-128)
  ArgN-GCG(98-127): with L-arginine amide at 127
  GLP1R:Heterotrimeric G(s):GDP = complex of G alpha (s):GDP, G-beta:G-gamma (candidates), GLP1R
  G alpha (s):GDP = complex of GNAS, GDP
  GNAS = any of GNAS2, GNAS1
  G-beta:G-gamma (candidates) = complex of G-protein gamma subunit, G-protein beta subunit
  G-protein gamma subunit = any of GNGT1, GNG13, GNG2, GNG3, GNG4, GNG5, GNG7, GNG8, GNGT2, GNG10, GNG11, GNG12
  G-protein beta subunit = any of GNB3, GNB4, GNB1, GNB2, GNB5
  GLP1:GLP1R:Heterotrimeric G(s):GDP = complex of G alpha (s):GDP, G-beta:G-gamma (candidates), GLP-1:GLP-1R
  GLP-1:GLP-1R = complex of mature GLP1, GLP1R
PMID: 12034449, 17306374, 19861722, 15569269, 8405712, 17444618, 8404634, 7589461, 8138058, 18287102
Follows, from another pathway: Glucagon-like Peptide 1 is secreted from intestinal L cells (in Synthesis, secretion, and inactivation of Glucagon-like Peptide-1 (GLP-1))
Leads on, in another pathway, to: ADORA2B:Ade-Rib binds heterometric G-protein Gs (in ADORA2B mediated anti-inflammatory cytokines production); GLP1R:GLP1 activates G(s) (in Glucagon-like Peptide-1 (GLP1) regulates insulin secretion); Liganded Gs-activating GPCRs bind inactive heterotrimeric Gs (in G alpha (s) signalling events)

(8) GHRH receptor binds GHRH
Equation: GHRHR [plasma membrane] + GHRH [extracellular region] => GHRH receptor:GHRH [plasma membrane]
Growth hormone-releasing hormone (GHRH, somatocrinin, growth hormone-releasing factor) (Gubler U et al, 1983) is released from neurosecretory cells in the hypothalamus and along with the inhibitory peptide, somatostatin, mediates the neuroendocrine regulation of pituitary growth hormone synthesis and secretion. The GHRH receptor (Gaylinn BD et al, 1993) is expressed in the pituitary gland and mediates the activity of GHRH. Downstream signalling is mediated by coupling to the G protein alpha s subunit, which stimulates adenylyl cyclase which increases intracellular cAMP levels (Mayo KE, 1992).
Where:
  GHRH receptor:GHRH = complex of GHRHR, GHRH
PMID: 1333056, 6192430, 7680413
Leads on, in another pathway, to: ADORA2B:Ade-Rib binds heterometric G-protein Gs (in ADORA2B mediated anti-inflammatory cytokines production); Liganded Gs-activating GPCRs bind inactive heterotrimeric Gs (in G alpha (s) signalling events)

Genes (33): ADCYAP1, ADCYAP1R1, GCG, GCGR, GHRH, GHRHR, GIP, GIPR, GLP1R, GLP2R, GNAS, GNB1, GNB2, GNB3, GNB4, GNB5, GNG10, GNG11, GNG12, GNG13, GNG2, GNG3, GNG4, GNG5, GNG7, GNG8, GNGT1, GNGT2, SCT, SCTR, VIP, VIPR1, VIPR2